MNXR193666: (2S)-2,3-dihydroxypropane-1-sulfonate hydro-lyase

Reaction: (2S)-3-sulfopropanediol (MNXM13761) = 3-oxopropane-1-sulfonate (MNXM6097) + H2O (WATER)
Mass and charge balanced.
Compounds:
- (2S)-3-sulfopropanediol (MNXM13761; chebi:176527), C3H7O5S, charge -1, SMILES O=S(=O)([O-])C[C@@H](O)CO
- 3-oxopropane-1-sulfonate (MNXM6097; chebi:176528), C3H5O4S, charge -1, SMILES O=CCCS(=O)(=O)[O-]
- H2O (WATER; mnx:WATER), H2O, charge 0, SMILES [H]O[H]
EC numbers: 4.2.1.177 ((2S)-3-sulfopropanediol dehydratase)

The same reaction in each source database:
- KEGG R12762 ((2S)-2,3-dihydroxypropane-1-sulfonate hydro-lyase): (2S)-2,3-Dihydroxypropane-1-sulfonate <=> 3-Oxopropane-1-sulfonate + H2O
- MetaCyc RXN-22109: (2S)-2,3-dihydroxypropane-1-sulfonate => 3-oxopropane-1-sulfonate + H2O
- Rhea 68600: (2S)-3-sulfopropanediol = 3-oxopropane-1-sulfonate + H2O
